Dtx3l: innate immunity interactions
Curated in InnateDB. Organism: Mus musculus.

- Dtx3l interacts with Irf8 (physical association; Dtx3l dna). chromatin immunoprecipitation array, macrophage, ascites, PMID 21731497